RHEA:54700: 4-hydroxybenzoyl-5'-AMP + holo-[4-hydroxyphenylalkanoate synthase] = 4-hydroxyphenyl-[4-hydroxyphenylalkanoate synthase] + AMP + H(+)

Left side:
- 4-hydroxybenzoyl-5'-AMP [4-hydroxybenzoyl-AMP(1−)]: CHEBI:86435; formula C17H17N5O9P, charge -1; SMILES Nc1ncnc2c1ncn2[C@@H]1O[C@H](COP(=O)([O-])OC(=O)c2ccc(O)cc2)[C@@H](O)[C@H]1O
- holo-[4-hydroxyphenylalkanoate synthase]: GENERIC:12684; reactive part O-(pantetheine-4'-phosphoryl)-L-serine residue (CHEBI:64479)
Right side:
- 4-hydroxyphenyl-[4-hydroxyphenylalkanoate synthase]: GENERIC:13969; reactive part O-[S-(4-hydroxybenzyl)pantetheine-4'-phosphoryl]serine residue (CHEBI:138321)
- AMP [adenosine 5'-monophosphate(2−)]: CHEBI:456215; formula C10H12N5O7P, charge -2; SMILES Nc1ncnc2c1ncn2[C@@H]1O[C@H](COP(=O)([O-])[O-])[C@@H](O)[C@H]1O
- H(+) [hydron]: CHEBI:15378; formula H, charge 1; SMILES [H+]
Reaction SMILES (left to right): NC1=NC=NC2=C1/N=C\N2[C@@H]1O[C@H](COP(=O)([O-])OC(=O)C2=CC=C(O)C=C2)[C@@H](O)[C@H]1O.*N[C@@H](COP(=O)([O-])OCC(C)(C)[C@@H](O)C(=O)NCCC(=O)NCCS)C(*)=O>>*N[C@@H](COP(=O)([O-])OCC(C)(C)[C@@H](O)C(=O)NCCC(=O)NCCSC(=O)C1=CC=C(O)C=C1)C(*)=O.NC1=NC=NC2=C1N=CN2[C@@H]1O[C@H](COP(=O)([O-])[O-])[C@@H](O)[C@H]1O.[H+]
Status: approved, chemically balanced.
Cross-references: MetaCyc RXN-17210; KEGG R11873
Comment: RHEA:54700 part of RHEA:54696

Literature: PMID:25561717, PMID:20553505
